Relations of Homo sapiens MUC1 in Comparative Toxicogenomics Database, through Pathway Commons
Pathway Commons computed the links between genes from records about chemicals. Many just mean that two genes share a chemical or a treatment in the cited papers.

MUC1 changes the state of ABCB1 [PMID 29625142, 30041514]; AKT1 [PMID 22457794]; BAK1 [PMID 17308071, 30041514]; BAX [PMID 17308071, 30041514]; BID [PMID 16361572, 30041514, 33775687]; CASP2 [PMID 17308071, 30041514]; CASP3 [PMID 15282376, 15970518, 17308071, 18186959, 20404319, 25053108 and 3 more]; CASP7 [PMID 20404319, 30041514]; CASP8 [PMID 20404319, 30041514]; CASP9 [PMID 15688368, 17308071, 20404319, 30041514]; CSF2 [PMID 18346843, 30041514]; CYCS [PMID 17317842, 30041514]; EGFR [PMID 22457794, 25053108]; KLK3 [PMID 19920389, 30041514]; MAPK1 [PMID 22457794, 25053108]; MAPK3 [PMID 22457794, 25053108]; NR1I2 [PMID 18839173, 30041514]; PARP1 [PMID 14724571, 15688368, 15970518, 17308071, 18186959, 18404675 and 5 more]; PSIP1 [PMID 19715609, 30041514]; PTK2 [PMID 15331178, 15688368, 16361572, 19715609, 25634538, 27334972 and 2 more].
MUC1 controls expression of EGFR; MMP9 [PMID 30041514]; STAT3 [PMID 30041514]; VEGFA [PMID 30041514].
MUC1 has its expression controlled by BMP4 [PMID 35267148]; CSF2 [PMID 18952292]; ESR2 [PMID 20404318, 20884965]; FGF10 [PMID 35267148]; FGF7 [PMID 35267148]; IFNG [PMID 18952292]; IL13 [PMID 18952292]; IL1B [PMID 18952292]; IL4 [PMID 18952292]; IL6 [PMID 18952292]; NOG [PMID 27188386]; TGFB1 [PMID 30165855]; TNF [PMID 18952292].
MUC1 is affected by 17beta-estradiol [PMID 20404318, 30165855]; 2,3,7,8-tetrachlorodibenzodioxine [PMID 21410761]; 3,4-dichloroaniline [PMID 24172598]; 3-isobutyl-1-methyl-7H-xanthine [PMID 16997883]; 4,4'-sulfonyldiphenol [PMID 27685785, 30951980]; 5-aza-2'-deoxycytidine [PMID 21095227]; 8-Br-cAMP [PMID 16997883]; Arsenic [PMID 25304211, 28793237]; CHIR 99021 [PMID 35267148]; N-benzyloxycarbonyl-L-leucyl-L-leucyl-L-leucinal [PMID 22457794]; Octicizer [PMID 28282128]; Resveratrol [PMID 15280659, 23557933]; Zinc deficiency [PMID 16979875]; acrylamide [PMID 32763439]; all-trans-retinoic acid [PMID 16473924, 35267148]; benzene [PMID 33269480]; benzo[a]pyrene [PMID 22228805, 27901495, 31255691, 35870112]; benzo[a]pyrene diol epoxide I [PMID 20018196, 22457794]; beta-naphthoflavone [PMID 32858204]; bisphenol A [PMID 22576693, 25181051, 27022677, 27312807, 31230753, 31601247 and 2 more]; boric acids [PMID 21060261]; bortezomib [PMID 20977926]; butanal [PMID 26079696]; calcitriol [PMID 26485663]; ceric oxide [PMID 29792201].
MUC1 is affected by chitin; chloroquine [PMID 22457794]; cisplatin [PMID 27392435]; cyclosporin A [PMID 21865292, 30008028]; deguelin [PMID 33512557]; dexamethasone [PMID 9949172, 16997883]; dibenzo[a,l]pyrene [PMID 31255691]; diuron [PMID 24172598]; dorsomorphin [PMID 27188386]; folic acid [PMID 17320366]; genistein [PMID 20884965]; hydralazine [PMID 17183730]; indole-3-methanol [PMID 15027113]; isoniazide [PMID 30008028]; isotretinoin [PMID 20436886]; mancozeb [PMID 33396126]; medroxyprogesterone acetate [PMID 18497975]; mifepristone [PMID 9949172]; nickel sulfate [PMID 22714537]; ochratoxin A [PMID 30008028]; paracetamol [PMID 30008028, 33387578]; phenylmercury acetate [PMID 26272509, 27188386]; phorbol 13-acetate 12-myristate [PMID 16979875]; pioglitazone [PMID 30031879]; potassium bromate [PMID 30008028].
MUC1 is affected by potassium chromate [PMID 22714537]; progesterone [PMID 15971251]; prostaglandin E2 [PMID 18952292]; prothioconazole [PMID 35048155, 36007749]; pyrimidifen [PMID 33512557]; raloxifene hydrochloride [PMID 16012748]; retinoid [PMID 11287445]; rotenone [PMID 29955902]; silicon dioxide [PMID 25895662]; sulforaphane [PMID 31838189]; sulindac sulfide [PMID 16184548]; sunitinib [PMID 31533062]; tert-butyl hydroperoxide [PMID 15336504]; toluene [PMID 33269480]; triphenyl phosphate [PMID 28282128]; valproic acid [PMID 17183730, 29154799, 30008028]; vandetanib [PMID 16052530].